Organism: Rattus norvegicus
Source: miRTarBase
Content: experimentally tested microRNA to target interactions; genes are those of the organism named

Repressed targets with strong evidence (1):
- Ccnd1 (cyclin D1): Western blot, qrt-pcr, microarray, luciferasereporterassay; PMID 31497196, 33122919, 20621999, 33530159

microRNA: hsa-miR-16-5p
